Acetyl-CoA biosynthesis in Geobacter sulfurreducens (strain ATCC 51573 / DSM 12127 / PCA)

Class: Metabolic intermediate biosynthesis

Sub-pathway: acetyl-CoA from acetate
Step 1 of 2: Acetate kinase, gene ackA (GSU2707), UniProt Q749N5, EC 2.7.2.1
  acetate + ATP = acetyl phosphate + ADP [RHEA:11352]
  Cofactors: Mg(2+), Mn(2+)
  Location: Cytoplasm
  Evidence for the pathway: by sequence model
